Pathway: lipid IV(A) biosynthesis
Organism: Burkholderia cenocepacia (strain HI2424)

Class: Glycolipid biosynthesis

Sub-pathway: lipid IV(A) from (3R)-3-hydroxytetradecanoyl-[acyl-carrier-protein] and UDP-N-acetyl-alpha-D-glucosamine
Step 1 of 6: Acyl-[acyl-carrier-protein]--UDP-N-acetylglucosamine O-acyltransferase, gene lpxA (Bcen2424_2007), UniProt A0K8D1, EC 2.3.1.129
  a (3R)-hydroxyacyl-[ACP] + UDP-N-acetyl-alpha-D-glucosamine = a UDP-3-O-[(3R)-3-hydroxyacyl]-N-acetyl-alpha-D-glucosamine + holo-[ACP] [RHEA:67812]
  Location: Cytoplasm
  Function: Involved in the biosynthesis of lipid A, a phosphorylated glycolipid that anchors the lipopolysaccharide to the outer membrane of the cell.
  Evidence for the pathway: by sequence model
Step 2 of 6: UDP-3-O-acyl-N-acetylglucosamine deacetylase, gene lpxC (Bcen2424_0566), UniProt A0K493, EC 3.5.1.108
  a UDP-3-O-[(3R)-3-hydroxyacyl]-N-acetyl-alpha-D-glucosamine + H2O = a UDP-3-O-[(3R)-3-hydroxyacyl]-alpha-D-glucosamine + acetate [RHEA:67816]
  Cofactors: Zn(2+)
  Evidence for the pathway: by sequence model
Step 6 of 6: Tetraacyldisaccharide 4'-kinase, gene lpxK (Bcen2424_2545), UniProt A0K9W8, EC 2.7.1.130
  a lipid A disaccharide + ATP = a lipid IVA + ADP + H(+) [RHEA:67840]
  Function: Transfers the gamma-phosphate of ATP to the 4'-position of a tetraacyldisaccharide 1-phosphate intermediate (termed DS-1-P) to form tetraacyldisaccharide 1,4'-bis-phosphate (lipid IVA).
  Evidence for the pathway: by sequence model
